Organism: Aliivibrio fischeri (strain MJ11) (Vibrio fischeri)

Member: N-acetylmuramic acid 6-phosphate etherase, gene murQ (VFMJ11_1192), UniProt B5FDJ8, EC 4.2.1.126
  N-acetyl-D-muramate 6-phosphate + H2O = N-acetyl-D-glucosamine 6-phosphate + (R)-lactate [RHEA:26410]
  Evidence for the pathway: by sequence model

Pathway: 1,6-anhydro-N-acetylmuramate degradation (amino-sugar metabolism) in Aliivibrio fischeri (strain MJ11) (Vibrio fischeri).
